# The Aerolysin Channel-forming Toxin (Aerolysin) Family (TC 1.C.4)

Transporter Classification Database family. Class 1: Channels/Pores; subclass 1.C: Pore-Forming Toxins (Proteins and Peptides). Superfamily: Aerolysin Superfamily.

The aerolysins are a closely related group of channel-forming toxins secreted by members of the family Aeromonas, important human and animal pathogens. They are activated by host and bacterial proteases which remove a C-terminal fragment of about 40 amino acyl residues. The activated monomeric toxin then binds to a receptor glycosyl phosphatidylinositol (GPI)-anchored protein on the surface of the target cell. Because GPI anchored proteins are incorporated into the envelope membrane of human immunodeficiency virus type I (HIV-1), aerolysin can neutralize the virus in a process that depends on channel formation. The dual chaperone role of the C-terminal propeptide of aerolysin participates in folding and oligomerization of the pore-forming toxin (Iacovache et al., 2011). Monomer activation is possibly the rate-limiting step for the entire pore formation process, probably through release of a propeptide (Bischofberger et al. 2016). A loop that lines the aerolysin channel has an alternating pattern of charged and uncharged residues, suggesting that this transmembrane region has a beta-barrel configuration, as observed for Staphylococcal alpha-toxin. The turn of the beta-hairpin is composed of a stretch of five hydrophobic residues which drives membrane insertion of the developing channel. Possibly once the lipid bilayer has been crossed, it folds back parallel to the plane of the membrane in a rivet-like fashion (Iacovache et al. 2006).

Aerolysin-like pore-forming proteins are characterized by a domain organization and mechanism of action that involves extensive conformational rearrangements. The structures of the membrane integraed pores, well-defined beta-barrels, and their mechanism of assembly are fairly well understood (Podobnik et al. 2017). The cell surface-binding domains present high variability within the family to provide membrane receptor specificity (Cirauqui et al. 2017). However, the novel concentric double β-barrel structure found in aerolysin is highly conserved in terms of sequence, structure and conformational dynamics, which likely contribute to preserve a common transition mechanism from the prepore to the mature pore within the family. The key role of several amino acids in the conformational changes needed for oligomerization and further pore formation, include Y221, W227, P248, Q263 and L277, which may be involved in the release of the stem loop and the two adjacent β-strands to form the transmembrane β-barrel (Cirauqui et al. 2017).

Membrane binding of the monomeric toxin promotes oligomerization to a stable heptamer (as is known for the homologous α-hemolysin (αHL) family (TC #1.C.3)). Heptamerization converts the protein from a soluble form to a membrane insertion-competent form, and the oligomer penetrates the membrane producing channels that destroy the permeability barrier of the membrane, thereby killing the cell. The membrane-associated channel-forming protein may comprise a β-barrel. The three-dimensional structure of the soluble form of aerolysin from the Gram-negative bacterium, Aeromonas hydrophila, has been determined by x-ray crystallography (2.8 Å resolution) (Parker et al., 1994, 1996). The closely related aerolysins are distantly related to many other toxins including the α-toxin of the Gram-positive bacterium, Clostridium septicum, enterolobin, a cytolysin of the plant, Enterolobium contortisiliquum, the ε-toxin of Clostridium perfringens (1.C.5.1.1), and the α-hemolysin of Staphylococcus aureus (1.C.3.1.1). Members of the aerolysin family are therefore found in both bacteria and eukaryotes.

Hydralysins (1.C.4.2.1) are β pore-forming toxins in cnidaria, venomous animals such as Hydra vulgaris, and Chlorohydra viridissima (Sher et al., 2005). The soluble monomers are rich in β-structure and bind to erythrocyte membranes to form pores with an inner diameter of about 1.2 nm (Sher et al., 2005). Cytolysis is cell type-specific, suggesting the involvement of specific receptors. These toxins share some motif similarity around the pore-forming domains of the toxins. They induce immediate fast muscle contraction followed by flaccid paralysis when injected into blowfly larvae (Zhang et al., 2003). They have strong hemolytic activity against certain insect cells. Other toxins, including the pore-forming actinoporins, but not hydralysins, are stored in sting cells called nematocytes.

The binary toxin (Bin), produced by Lysinibacillus (Bacillus) sphaericus, is composed of BinA (42 kDa) and BinB (51 kDa) proteins, which are both required for full toxicity against Culex and Anopheles mosquito larvae. Specificity of Bin toxin is determined by the binding of BinB to a receptor present on the midgut epithelial membranes, while BinA is proposed to be a toxic component. Srisucharitpanit et al. 2014 determined the crystal structure of the active form of BinB at a resolution of 1.75 A. It possesses two distinct structural domains in its N- and C-termini. The globular N-terminal domain has a beta-trefoil scaffold which is a highly conserved architecture of some sugar binding lectins, suggesting a role of this domain in receptor-binding. The BinB beta-rich C-terminal domain shares similar three-dimensional folding with aerolysin type beta-pore forming toxins, despite a low sequence identity. The BinB structure, therefore, is a new member of the aerolysin-like toxin family, with probably similarities in the cytolytic mechanism that takes place via pore formation.

Natterin proteins are present in the venom of the fish, Thalassophryne nattereri. Members within this group of proteins, which has a remote origin (around 400 million years ago) is spread across Eukarya, even in plants and primitive Agnathans jawless fish. These proteins have a conserved motif AGIP in the pore-forming loop involved in the transmembrane barrel insertion, They are constituents of the innate immune defense system as effector molecules activating immune cells by interacting with conserved intracellular signaling mechanisms in the hosts (Lima et al. 2021).

The interaction of PFPs with lipid membranes not only causes pore-induced membrane permeabilization but also causes extensive plasma membrane reorganization. This includes lateral rearrangement and deformation of the lipid membrane, which can lead to the disruption of target cell function and finally death (Kulma and Anderluh 2021). Roesel et al. 2024 reported the membrane binding affinity of aerolysin at different stages of the pore formation mechanism: while wt aerolysin has a binding affinity as high as 20 fM, the quasi-pore and the prepore states show gradually decreasing membrane affinities, incomplete insertion, and a pore opening signature. The membrane affinity of mutants relevant for applications to nanopore sensing are discussed.

The generalized transport reaction catalyzed by members of the aerolysin family is:

Small molecules (in) small molecules (out)